Reaction: alpha-aminobutyric acid + Keto-Acid = 2-oxobutanoate + L-tyrosine
Not balanced or not checked.

The same reaction in each source database:
- SABIO-RK: 2-Oxobutyrate + Tyrosine = Aminobutyrate + Ketoacid

Names: kynurenine--oxoglutarate transaminase
EC numbers: 2.6.1.7 (kynurenine--oxoglutarate transaminase)
Source identifiers: SABIO-RK 7024
MetaNetX MNXR133134
